RHEA:66468: (2E,6E,10E,14E)-geranylfarnesol + H2O = (17E)-cheilanthenediol

Left side:
- (2E,6E,10E,14E)-geranylfarnesol: CHEBI:167138; formula C25H42O, charge 0; SMILES CC(C)=CCC/C(C)=C/CC/C(C)=C/CC/C(C)=C/CC/C(C)=C/CO
- H2O [water]: CHEBI:15377; formula H2O, charge 0; SMILES O
Right side:
- (17E)-cheilanthenediol: CHEBI:167131; formula C25H44O2, charge 0; SMILES C/C(=C\CO)CC[C@@H]1[C@@](C)(O)CCC2[C@@]3(C)CCCC(C)(C)C3CC[C@]21C
Reaction SMILES (left to right): CC(C)=CCC/C(C)=C/CC/C(C)=C/CC/C(C)=C/CC/C(C)=C/CO.[H]O[H]>>C/C(=C\CO)CC[C@@H]1[C@@](C)(O)CCC2[C@@]3(C)CCCC(C)(C)C3CC[C@]21C
Status: approved, chemically balanced.

Literature: PMID:24200803
